Organism: Xanthomonas oryzae pv. oryzae (strain KACC10331 / KXO85)

Sub-pathway: D-glyceraldehyde 3-phosphate and glycerone phosphate from D-glucose
Step 2 of 4: Glucose-6-phosphate isomerase, gene pgi (XOO2360), UniProt Q5H0A7, EC 5.3.1.9
  alpha-D-glucose 6-phosphate = beta-D-fructose 6-phosphate [RHEA:11816]
  Location: Cytoplasm
  Evidence for the pathway: by sequence model

Sub-pathway: pyruvate from D-glyceraldehyde 3-phosphate
Step 2 of 5: Phosphoglycerate kinase, gene pgk (XOO3415), UniProt Q5GXA2, EC 2.7.2.3
  (2R)-3-phosphoglycerate + ATP = (2R)-3-phospho-glyceroyl phosphate + ADP [RHEA:14801]
  Location: Cytoplasm
  Evidence for the pathway: by sequence model
Step 3 of 5: 2,3-bisphosphoglycerate-dependent phosphoglycerate mutase, gene gpmA (XOO1460), UniProt Q5H2V7, EC 5.4.2.11
  (2R)-2-phosphoglycerate = (2R)-3-phosphoglycerate [RHEA:15901]
  Evidence for the pathway: by sequence model
Step 4 of 5: Enolase, gene eno (XOO2963), UniProt Q5GYK4, EC 4.2.1.11
  (2R)-2-phosphoglycerate = phosphoenolpyruvate + H2O [RHEA:10164]
  Cofactors: Mg(2+)
  Location: Cytoplasm. Secreted. Cell surface
  Function: Catalyzes the reversible conversion of 2-phosphoglycerate (2-PG) into phosphoenolpyruvate (PEP). It is essential for the degradation of carbohydrates via glycolysis.
  Evidence for the pathway: by sequence model

Pathway: glycolysis (carbohydrate degradation) in Xanthomonas oryzae pv. oryzae (strain KACC10331 / KXO85).
